Type: synthetic organic

Targets:
- TP receptor [Tbxa2r] (antagonist; pKd 9.0; rat; PMID 7635958)
- TP receptor [TBXA2R] (antagonist; pKd 7.4-8.2; human; PMID 16604093, 10634944)

Ligand: [3H]SQ-29548